Organism: Salmonella typhi

Sub-pathway: (R)-pantoate from 3-methyl-2-oxobutanoate
Step 1 of 2: 3-methyl-2-oxobutanoate hydroxymethyltransferase, gene panB (STY0200), UniProt Q8Z9D2, EC 2.1.2.11
  (6R)-5,10-methylene-5,6,7,8-tetrahydrofolate + 3-methyl-2-oxobutanoate + H2O = 2-dehydropantoate + (6S)-5,6,7,8-tetrahydrofolate [RHEA:11824]
  Cofactors: Mg(2+)
  Location: Cytoplasm
  Evidence for the pathway: by sequence model
Step 2 of 2: 2-dehydropantoate 2-reductase, gene panE (STY0473), UniProt Q8Z8W3, EC 1.1.1.169
  (R)-pantoate + NADP(+) = 2-dehydropantoate + NADPH + H(+) [RHEA:16233]
  Location: Cytoplasm
  Evidence for the pathway: by similarity

Sub-pathway: beta-alanine from L-aspartate
Step 1 of 1: Aspartate 1-decarboxylase, gene panD (STY0198), UniProt P65663, EC 4.1.1.11
  L-aspartate + H(+) = beta-alanine + CO2 [RHEA:19497]
  Cofactors: pyruvate
  Location: Cytoplasm
  Function: Catalyzes the pyruvoyl-dependent decarboxylation of aspartate to produce beta-alanine.
  Evidence for the pathway: by sequence model

Sub-pathway: (R)-pantothenate from (R)-pantoate and beta-alanine
Step 1 of 1: Pantothenate synthetase, gene panC (STY0199), UniProt Q8Z9D3, EC 6.3.2.1
  (R)-pantoate + beta-alanine + ATP = (R)-pantothenate + AMP + diphosphate + H(+) [RHEA:10912]
  Location: Cytoplasm
  Function: Catalyzes the condensation of pantoate with beta-alanine in an ATP-dependent reaction via a pantoyl-adenylate intermediate.
  Evidence for the pathway: by sequence model

Pathway: (R)-pantothenate biosynthesis (cofactor biosynthesis) in Salmonella typhi.
